MNXR159664: Monogalactosyldiacylglycerol synthase(16:1(9Z)/18:1(9Z))

Reaction: 1,2-Diacyl-sn-glycerol(16:1(9Z)/18:1(9Z)) (MNXM1091524) + UDP-alpha-D-galactose (MNXM1104754) = 1,2-Diacyl-3-O-galactosyl-sn-glycerol(16:1(9Z)/18:1(9Z)) (MNXM1093369) + UDP (MNXM1102128)
Not balanced or not checked.
Compounds:
- 1,2-Diacyl-sn-glycerol(16:1(9Z)/18:1(9Z)) (MNXM1091524; biggM:12dgr1619Z1819Z)
- UDP-alpha-D-galactose (MNXM1104754; chebi:66914), C15H22N2O17P2, charge -2, SMILES O=C1C=CN([C@@H]2O[C@H](COP(=O)([O-])OP(=O)([O-])O[C@H]3O[C@H](CO)[C@H](O)[C@H](O)[C@H]3O)[C@@H](O)[C@H]2O)C(=O)N1
- 1,2-Diacyl-3-O-galactosyl-sn-glycerol(16:1(9Z)/18:1(9Z)) (MNXM1093369; biggM:mgdg1619Z1819Z)
- UDP (MNXM1102128; chebi:58223), C9H11N2O12P2, charge -3, SMILES O=C1C=CN([C@@H]2O[C@H](COP(=O)([O-])OP(=O)([O-])[O-])[C@@H](O)[C@H]2O)C(=O)N1

The same reaction in each source database:
- BiGG MGDGS_HDE_OLE_h (Monogalactosyldiacylglycerol synthase(16:1(9Z)/18:1(9Z))): H+ + UDP C9H11N2O12P2 + 1,2-Diacyl-3-O-galactosyl-sn-glycerol(16:1(9Z)/18:1(9Z)) = UDPgalactose + 1,2-Diacyl-sn-glycerol(16:1(9Z)/18:1(9Z))
